MNXR188041: alanine--tRNA ligase

Reaction: L-alanine + ATP + a tRNAAla = diphosphate + AMP
Not balanced or not checked.
Compounds:
- L-alanine (MNXM1105732; chebi:57972), C3H7NO2, charge 0, SMILES C[C@H]([NH3+])C(=O)[O-]
- ATP (MNXM3; chebi:30616), C10H12N5O13P3, charge -4, SMILES NC1=NC=NC2=C1N=CN2[C@@H]1O[C@H](COP(=O)([O-])OP(=O)([O-])OP(=O)([O-])[O-])[C@@H](O)[C@H]1O
- a tRNAAla (MNXM89576; metacycM:ALA-tRNAs), C28H34N11O21P3*, charge -3, SMILES [*]OP(=O)([O-])OC[C@H]1O[C@@H](N2C=CC(N)=NC2=O)[C@H](O)[C@@H]1OP(=O)([O-])OC[C@H]1O[C@@H](N2C=CC(N)=NC2=O)[C@H](O)[C@@H]1OP(=O)([O-])OC[C@H]1O[C@@H](N2C=NC3=C(N)N=CN=C32)[C@H](O)[C@@H]1O
- diphosphate (MNXM11; chebi:33019), HO7P2, charge -3, SMILES [H]OP(=O)([O-])OP(=O)([O-])[O-]
- AMP (MNXM728294; chebi:456215), C10H12N5O7P, charge -2, SMILES NC1=NC=NC2=C1N=CN2[C@@H]1O[C@H](COP(=O)([O-])[O-])[C@@H](O)[C@H]1O
EC numbers: 6.1.1.7 (alanine--tRNA ligase)

The same reaction in each source database:
- ModelSEED rxn48506: ATP + L-Alanine + ALA-tRNAs = PPi + AMP
